microRNA: hsa-miR-4269
Species: Homo sapiens
Database: miRTarBase
Content: experimentally tested microRNA to target interactions; genes are those of the organism named

Repressed targets with strong evidence (1):
- BTK (Bruton tyrosine kinase): ChIP-seq, Immunoblot, Luciferase reporter assay, Western blot (site GGCCAAGAAAUUAUUGUGCCUGA); PMID 27756747

Weak evidence from HITS-CLIP, PMID 19536157 (15):
- TMEM184A (transmembrane protein 184A)
- CFAP73 (cilia and flagella associated protein 73)
- CKS2 (CDC28 protein kinase regulatory subunit 2)
- TEDC1 (tubulin epsilon and delta complex 1)
- DAO (D-amino acid oxidase)
- PPM1F (protein phosphatase, Mg2+/Mn2+ dependent 1F)
- TNRC6B (trinucleotide repeat containing adaptor 6B)
- AKR7A2 (aldo-keto reductase family 7 member A2)
- LINC02693 (long independently transcribed non-coding RNA 2693)
- ZNF394 (zinc finger protein 394)
- FLVCR1 (FLVCR choline and heme transporter 1)
- CES4A (carboxylesterase 4A)
- KCNH1 (potassium voltage-gated channel subfamily H member 1)
- HSPA4 (heat shock protein family A (Hsp70) member 4)
- CCDC59 (coiled-coil domain containing 59)

Weak evidence from HITS-CLIP, PMID 21572407 (4):
- C1RL (complement C1r subcomponent like)
- CCS (copper chaperone for superoxide dismutase)
- GMPS (guanosine monophosphate synthase)
- TUBD1 (tubulin delta 1)

Weak evidence from HITS-CLIP, PMID 23313552 (6):
CLPX, SELENOI, ITPRIPL2, ZNF865, UBE2B, QNG1

Weak evidence from HITS-CLIP, PMID 23824327 (41):
APAF1, ATP5F1A, BHMT2, BRCC3, C1QTNF6, CAPZA2, CASTOR2, CAVIN4, CCL16, CEP43, CSRP1, DARS1, DNAH9, DSN1, DUXA, EMC3, FAM241A, GALNT17, GOLGA2, IGSF6, INKA2, LFNG, LRRC40, METTL14, MVB12B,
NANOS1, NNT, NUMBL, OR7D2, PAFAH1B2, POLR1B, PPARGC1B, PRRG4, R3HDM2, SAMD4A, SGPL1, SH3BP2, SRRD, TMEM120B, TMEM132C, UNC5B

Weak evidence from HITS-CLIP, PMID 24906430 (4):
- PLCE1 (phospholipase C epsilon 1)
- RNF149 (ring finger protein 149)
- RRP36 (ribosomal RNA processing 36)
- SLC60A2 (solute carrier family 60 member 2)

Weak evidence from HITS-CLIP, PMID 27418678 (1):
NOS1

Weak evidence from HITS-CLIP, PMID 28735896 (2):
NCS1, SEC14L6

Weak evidence from PAR-CLIP, PMID 20371350 (6):
- FOXC1 (forkhead box C1)
- SLC35D4 (solute carrier family 35 member D4)
- PRIM1 (DNA primase subunit 1)
- RPL7L1 (ribosomal protein L7 like 1)
- C3orf62 (chromosome 3 open reading frame 62)
- TSN (translin)

Weak evidence from PAR-CLIP, PMID 21572407 (5):
- DCAF7 (DDB1 and CUL4 associated factor 7)
- WARS2 (tryptophanyl tRNA synthetase 2, mitochondrial)
- ADH5 (alcohol dehydrogenase 5 (class III), chi polypeptide)
- RUFY2 (RUN and FYVE domain containing 2)
- TXLNA (taxilin alpha)

Weak evidence from PAR-CLIP, PMID 22012620 (8):
- GIMAP6 (GTPase, IMAP family member 6)
- CCDC80 (coiled-coil domain containing 80)
- SFT2D2 (SFT2 domain containing 2)
- YIPF4 (Yip1 domain family member 4)
- SIGLEC10 (sialic acid binding Ig like lectin 10)
- MPLKIP (M-phase specific PLK1 interacting protein)
- TM7SF3 (transmembrane 7 superfamily member 3)
- FRK (fyn related Src family tyrosine kinase)

Weak evidence from PAR-CLIP, PMID 22100165 (1):
GLP2R

Weak evidence from PAR-CLIP, PMID 22291592 (2):
- TRMU (tRNA mitochondrial 2-thiouridylase)
- MORC2 (MORC family CW-type zinc finger 2)

Weak evidence from PAR-CLIP, PMID 23446348 (3):
CLIC4, FBXO17, SRSF2

Weak evidence from PAR-CLIP, PMID 23592263 (16):
- MIDN (midnolin)
- RIF1 (replication timing regulatory factor 1)
- PER1 (period circadian regulator 1)
- RMI1 (RecQ mediated genome instability 1)
- GABRB1 (gamma-aminobutyric acid type A receptor subunit beta1)
- PPP1R11 (protein phosphatase 1 regulatory inhibitor subunit 11)
- AHCY (adenosylhomocysteinase)
- TRPS1 (transcriptional repressor GATA binding 1)
- TMEM214 (transmembrane protein 214)
- SGPP2 (sphingosine-1-phosphate phosphatase 2)
- S1PR3 (sphingosine-1-phosphate receptor 3)
- MDM2 (MDM2 proto-oncogene)
- XRCC6 (X-ray repair cross complementing 6)
- GRK2 (G protein-coupled receptor kinase 2)
- ZIC5 (Zic family zinc finger 5)
- B4GALNT4 (beta-1,4-N-acetyl-galactosaminyltransferase 4)

Weak evidence from PAR-CLIP, PMID 24398324 (2):
- PARD6B (par-6 family cell polarity regulator beta)
- INTU (inturned planar cell polarity protein)

Weak evidence from PAR-CLIP, PMID 26701625 (15):
SBF1 R3HDM4 S100A16 BBS5 FOXK1 THY1 SSU72 HMGN2 PTMS TRMT5 HDIP1 ZNF460 RUSF1 FDFT1 LRRC58

Weak evidence from PAR-CLIP, PMID 27292025 (7):
- SELENON (selenoprotein N)
- PHETA1 (PH domain containing endocytic trafficking adaptor 1)
- DUSP18 (dual specificity phosphatase 18)
- FLCN (folliculin)
- TXNL4A (thioredoxin like 4A)
- YWHAB (tyrosine 3-monooxygenase/tryptophan 5-monooxygenase activation protein beta)
- MIEF2 (mitochondrial elongation factor 2)
